Glycolysis in Bacillus licheniformis (strain ATCC 14580 / DSM 13 / JCM 2505 / CCUG 7422 / NBRC 12200 / NCIMB 9375 / NCTC 10341 / NRRL NRS-1264 / Gibson 46)

Class: Carbohydrate degradation

Sub-pathway: D-glyceraldehyde 3-phosphate and glycerone phosphate from D-glucose
Step 2 of 4: Glucose-6-phosphate isomerase, gene pgi (BLi03314), UniProt Q65FL6, EC 5.3.1.9
  alpha-D-glucose 6-phosphate = beta-D-fructose 6-phosphate [RHEA:11816]
  Location: Cytoplasm
  Function: Catalyzes the reversible isomerization of glucose-6-phosphate to fructose-6-phosphate.
  Evidence for the pathway: by sequence model
Step 3 of 4: ATP-dependent 6-phosphofructokinase, gene pfkA (BLi03068), UniProt Q65G82, EC 2.7.1.11
  beta-D-fructose 6-phosphate + ATP = beta-D-fructose 1,6-bisphosphate + ADP + H(+) [RHEA:16109]
  Cofactors: Mg(2+)
  Regulation: Allosterically activated by ADP and other diphosphonucleosides, and allosterically inhibited by phosphoenolpyruvate.
  Location: Cytoplasm
  Evidence for the pathway: by sequence model

Sub-pathway: D-glyceraldehyde 3-phosphate from glycerone phosphate
Step 1 of 1: Triosephosphate isomerase, gene tpiA (BLi03663), UniProt Q65EN0, EC 5.3.1.1
  D-glyceraldehyde 3-phosphate = dihydroxyacetone phosphate [RHEA:18585]
  Location: Cytoplasm
  Function: Involved in the gluconeogenesis. Catalyzes stereospecifically the conversion of dihydroxyacetone phosphate (DHAP) to D-glyceraldehyde-3-phosphate (G3P).
  Evidence for the pathway: by sequence model

Sub-pathway: pyruvate from D-glyceraldehyde 3-phosphate
Step 2 of 5: Phosphoglycerate kinase, gene pgk (BLi03664), UniProt Q65EM9, EC 2.7.2.3
  (2R)-3-phosphoglycerate + ATP = (2R)-3-phospho-glyceroyl phosphate + ADP [RHEA:14801]
  Location: Cytoplasm
  Evidence for the pathway: by sequence model
Step 3 of 5: 2,3-bisphosphoglycerate-independent phosphoglycerate mutase, gene gpmI (BLi03662), UniProt Q65EN1, EC 5.4.2.12
  (2R)-2-phosphoglycerate = (2R)-3-phosphoglycerate [RHEA:15901]
  Cofactors: Mn(2+)
  Function: Essential for rapid growth and for sporulation. Catalyzes the interconversion of 2-phosphoglycerate and 3-phosphoglycerate.
  Evidence for the pathway: by sequence model
Step 4 of 5: Enolase, gene eno (BLi03661), UniProt Q65EN2, EC 4.2.1.11
  (2R)-2-phosphoglycerate = phosphoenolpyruvate + H2O [RHEA:10164]
  Cofactors: Mg(2+)
  Location: Cytoplasm. Secreted. Cell surface
  Function: Catalyzes the reversible conversion of 2-phosphoglycerate (2-PG) into phosphoenolpyruvate (PEP). It is essential for the degradation of carbohydrates via glycolysis.
  Evidence for the pathway: by sequence model
